Reaction: di-trans,octa-cis-undecaprenyl diphosphate (MNXM1364683) + peptidoglycan-subunit--for-Mycobacterium-tuberculosis-TB1 (MNXM20375) = undecaprenyldiphospho-N-acetyl-(N-acetylglucosaminyl)muramoyl-L-alanyl-D-glutamyl-L-lysyl-D-alanyl-D-alanine (MNXM88512)
Not balanced or not checked.
Compounds:
- di-trans,octa-cis-undecaprenyl diphosphate (MNXM1364683; chebi:58405), C55H89O7P2, charge -3, SMILES CC(C)=CCC/C(C)=C/CC/C(C)=C/CC/C(C)=C\CC/C(C)=C\CC/C(C)=C\CC/C(C)=C\CC/C(C)=C\CC/C(C)=C\CC/C(C)=C\CC/C(C)=C\COP(=O)([O-])OP(=O)([O-])[O-]
- peptidoglycan-subunit--for-Mycobacterium-tuberculosis-TB1 (MNXM20375; seedM:cpd16971)
- undecaprenyldiphospho-N-acetyl-(N-acetylglucosaminyl)muramoyl-L-alanyl-D-glutamyl-L-lysyl-D-alanyl-D-alanine (MNXM88512; chebi:27745)

The same reaction in each source database:
- ModelSEED: H+ + Undecaprenyl-diphospho-N-acetylmuramoyl-(N-acetylglucosamine)-L-alanyl-D-glutamyl-L-lysyl-D-alanyl-D-alanine = Bactoprenyl diphosphate + peptidoglycan-subunit--for-Mycobacterium-tuberculosis-TB1

Names: Peptidoglycan-subunit-synthesis; PPTGS_TB1

Source identifiers: ModelSEED rxn13531
MetaNetX MNXR137572
